The fusaruside (1) biosynthetic pathway
Δ10(E)-Sphingolipid Desaturase Involved in Fusaruside Mycosynthesis and Stress Adaptation in Fusarium graminearum. Yuan Tian, et al. Sci Rep. 2015;5:10486. PMC4440215, Figure 4

The fusaruside (1) biosynthetic pathway. SPT, serine palmitoyl transferase; KR, ketosphinganine reductase; Δ4(E)-SD, Δ4(E)-sphingolipid desaturase; Δ8(E)-SD, Δ8(E)-sphingolipid desaturase (This study); GS, glucosylceramide synthase; Δ10(E)-SD, Δ10(E)-sphingolipid desaturase (This study); C9-Met, C9-methyltransferase; N-Acyl-Δ3(E)-SD, N-Acyl-Δ3(E)-desaturase.
